Reaction: Acetyl-CoA + Apo-[acyl-carrier protein] <-> Adenosine 3',5'-bisphosphate + Acetyl-[acyl-carrier protein] (SABIO-RK)

Homo sapiens: holo-[acyl-carrier-protein] synthase (EC 2.7.8.7).
  Apo-[acyl-carrier protein] + Acetyl-CoA => Adenosine 3',5'-bisphosphate + Acetyl-[acyl-carrier protein]; rate law Michaelis-Menten; recombinant; pH 7, 37 °C; concentration(Mg2+) 0.01 M, Km(Apo-[acyl-carrier protein]) 3.1e-06 M, concentration(Apo-[acyl-carrier protein]) 0 to 0.0001 M, concentration(Acetyl-CoA) 0.0001 M, Vmax 4.8e-06 mol s^-1 g^-1
  Acetyl-CoA + Apo-[acyl-carrier protein] => Acetyl-[acyl-carrier protein] + Adenosine 3',5'-bisphosphate; rate law Michaelis-Menten; recombinant; pH 7, 37 °C; concentration(Apo-[acyl-carrier protein]) 0 to 0.0001 M, Vmax 3.1e-06 mol s^-1 g^-1, concentration(Mg2+) 0.01 M, Km(Apo-[acyl-carrier protein]) 7.5e-06 M, concentration(Acetyl-CoA) 0.0001 M
  Apo-[acyl-carrier protein] + Acetyl-CoA => Acetyl-[acyl-carrier protein] + Adenosine 3',5'-bisphosphate; rate law Michaelis-Menten; recombinant; pH 7, 37 °C; concentration(Mg2+) 0.01 M, Km(Apo-[acyl-carrier protein]) 6.4e-06 M, concentration(Acetyl-CoA) 0.0001 M, Vmax 1.633e-06 mol s^-1 g^-1
  Apo-[acyl-carrier protein] + Acetyl-CoA => Adenosine 3',5'-bisphosphate + Acetyl-[acyl-carrier protein]; rate law Michaelis-Menten; recombinant; pH 7, 37 °C; Vmax 4e-07 mol s^-1 g^-1, Km(Apo-[acyl-carrier protein]) 2.1e-05 M, concentration(Acetyl-CoA) 0.0001 M, concentration(Mg2+) 0.01 M
  Acetyl-CoA + Apo-[acyl-carrier protein] => Acetyl-[acyl-carrier protein] + Adenosine 3',5'-bisphosphate; rate law Michaelis-Menten; recombinant; pH 7, 37 °C; concentration(Mg2+) 0.01 M, concentration(Apo-[acyl-carrier protein]) 2e-05 M, Km(Acetyl-CoA) 7.8e-05 M, concentration(Acetyl-CoA) 0 to 0.00035 M
  Apo-[acyl-carrier protein] + Acetyl-CoA => Acetyl-[acyl-carrier protein] + Adenosine 3',5'-bisphosphate; rate law Michaelis-Menten; recombinant; pH 7, 37 °C; Km(Mg2+) 0.0013 M, concentration(Apo-[acyl-carrier protein]) 2e-05 M, Vmax 4.8e-06 mol s^-1 g^-1, concentration(Acetyl-CoA) 0.0001 M, concentration(Mg2+) 0 to 0.025 M
Homo sapiens: holo-[acyl-carrier-protein] synthase (EC 2.7.8.7), AASDHPPT (Q9NRN7). Source: Mechanism and substrate recognition of human holo ACP synthase (PMID 18022563).
  Acetyl-CoA + Apo-[acyl-carrier protein] => Adenosine 3',5'-bisphosphate + Acetyl-[acyl-carrier protein]; activated by Mg2+; rate law Michaelis-Menten; recombinant; pH 7, 37 °C; kcat 0.24 ± 0.006667 s^-1, concentration(Apo-[acyl-carrier protein]) 0.0001 M, kcat/Km(Mg2+) 545 M^-1 s^-1, Km(Mg2+) 0.00044 ± 4e-05 M
  Acetyl-CoA + Apo-[acyl-carrier protein] => Acetyl-[acyl-carrier protein] + Adenosine 3',5'-bisphosphate; activated by Mg2+; rate law Michaelis-Menten; recombinant; pH 7, 37 °C; kcat/Km(Acetyl-CoA) 9633 M^-1 s^-1, concentration(Apo-[acyl-carrier protein]) 0.0001 M, Km(Acetyl-CoA) 2.49e-05 ± 3e-06 M, kcat 0.24 ± 0.01217 s^-1
  Apo-[acyl-carrier protein] + Acetyl-CoA => Acetyl-[acyl-carrier protein] + Adenosine 3',5'-bisphosphate; activated by Mg2+; concentration(Apo-[acyl-carrier protein]) 0.0001 M, Km(Mg2+) 0.0046 ± 0.0003 M, kcat/Km(Mg2+) 0.01667 M^-1 s^-1, kcat 7e-05 ± 8.333e-06 s^-1
  Acetyl-CoA + Apo-[acyl-carrier protein] => Adenosine 3',5'-bisphosphate + Acetyl-[acyl-carrier protein]; activated by Mg2+; kcat 0.1217 ± 0.01 s^-1, kcat/Km(Mg2+) 3.5 M^-1 s^-1, concentration(Apo-[acyl-carrier protein]) 0.0001 M, Km(Mg2+) 0.0345 ± 0.0056 M
  Acetyl-CoA + Apo-[acyl-carrier protein] => Adenosine 3',5'-bisphosphate + Acetyl-[acyl-carrier protein]; activated by Mg2+; kcat 0.8 ± 0.11 s^-1, kcat/Km(Mg2+) 241.7 M^-1 s^-1, concentration(Apo-[acyl-carrier protein]) 0.0001 M, Km(Mg2+) 0.0033 ± 0.001 M
  Apo-[acyl-carrier protein] + Acetyl-CoA => Adenosine 3',5'-bisphosphate + Acetyl-[acyl-carrier protein]; activated by Mg2+; Km(Mg2+) 0.015 ± 0.003 M, kcat/Km(Mg2+) 80 M^-1 s^-1, concentration(Apo-[acyl-carrier protein]) 0.0001 M, kcat 1.2 ± 0.09833 s^-1
  Acetyl-CoA + Apo-[acyl-carrier protein] => Adenosine 3',5'-bisphosphate + Acetyl-[acyl-carrier protein]; activated by Mg2+; kcat/Km(Mg2+) 0.2667 M^-1 s^-1, kcat 0.0003 ± 6.667e-06 s^-1, Km(Mg2+) 0.0011 ± 0.0001 M, concentration(Apo-[acyl-carrier protein]) 0.0001 M
  Acetyl-CoA + Apo-[acyl-carrier protein] => Acetyl-[acyl-carrier protein] + Adenosine 3',5'-bisphosphate; activated by Mg2+; kcat 0.0003833 ± 1.167e-05 s^-1, Km(Mg2+) 0.0183 ± 0.0007 M, kcat/Km(Mg2+) 0.01667 M^-1 s^-1, concentration(Apo-[acyl-carrier protein]) 0.0001 M
  Apo-[acyl-carrier protein] + Acetyl-CoA => Adenosine 3',5'-bisphosphate + Acetyl-[acyl-carrier protein]; activated by Mg2+; kcat 0.00065 ± 8.333e-05 s^-1, Km(Mg2+) 0.0076 ± 0.0046 M, kcat/Km(Mg2+) 0.08333 M^-1 s^-1, concentration(Apo-[acyl-carrier protein]) 0.0001 M
  Acetyl-CoA + Apo-[acyl-carrier protein] => Acetyl-[acyl-carrier protein] + Adenosine 3',5'-bisphosphate; activated by Mg2+; kcat/Km(Mg2+) 29.33 M^-1 s^-1, concentration(Apo-[acyl-carrier protein]) 0.0001 M, kcat 0.022 ± 0.0035 s^-1, Km(Mg2+) 0.00075 ± 0.00024 M
  Acetyl-CoA + Apo-[acyl-carrier protein] => Acetyl-[acyl-carrier protein] + Adenosine 3',5'-bisphosphate; activated by Mg2+; concentration(Apo-[acyl-carrier protein]) 0.0001 M, Km(Mg2+) 0.1041 ± 0.051 M, kcat/Km(Mg2+) 0.003333 M^-1 s^-1, kcat 0.0003167 ± 6.667e-05 s^-1
  Apo-[acyl-carrier protein] + Acetyl-CoA => Adenosine 3',5'-bisphosphate + Acetyl-[acyl-carrier protein]; activated by Mg2+; concentration(Apo-[acyl-carrier protein]) 0.0001 M, kcat/Km(Acetyl-CoA) 0.6667 M^-1 s^-1, Km(Acetyl-CoA) 0.000142 ± 3.5e-05 M, kcat 9.833e-05 ± 1.667e-06 s^-1
  Acetyl-CoA + Apo-[acyl-carrier protein] => Acetyl-[acyl-carrier protein] + Adenosine 3',5'-bisphosphate; activated by Mg2+; concentration(Apo-[acyl-carrier protein]) 0.0001 M, Km(Acetyl-CoA) 9.5e-05 ± 3.3e-05 M, kcat 0.1017 ± 0.02167 s^-1, kcat/Km(Acetyl-CoA) 1070 M^-1 s^-1
  Acetyl-CoA + Apo-[acyl-carrier protein] => Adenosine 3',5'-bisphosphate + Acetyl-[acyl-carrier protein]; activated by Mg2+; kcat/Km(Acetyl-CoA) 7450 M^-1 s^-1, concentration(Apo-[acyl-carrier protein]) 0.0001 M, Km(Acetyl-CoA) 7.6e-05 ± 3.8e-06 M, kcat 0.5667 ± 0.02 s^-1
  Apo-[acyl-carrier protein] + Acetyl-CoA => Adenosine 3',5'-bisphosphate + Acetyl-[acyl-carrier protein]; activated by Mg2+; concentration(Apo-[acyl-carrier protein]) 0.0001 M, kcat 0.9733 ± 0.06333 s^-1, kcat/Km(Acetyl-CoA) 2433 M^-1 s^-1, Km(Acetyl-CoA) 0.000399 ± 4.1e-05 M
  Acetyl-CoA + Apo-[acyl-carrier protein] => Acetyl-[acyl-carrier protein] + Adenosine 3',5'-bisphosphate; activated by Mg2+; kcat/Km(Acetyl-CoA) 10 M^-1 s^-1, concentration(Apo-[acyl-carrier protein]) 0.0001 M, kcat 0.00025 ± 6.667e-06 s^-1, Km(Acetyl-CoA) 2.47e-05 ± 3.6e-06 M
  Acetyl-CoA + Apo-[acyl-carrier protein] => Acetyl-[acyl-carrier protein] + Adenosine 3',5'-bisphosphate; activated by Mg2+; kcat 0.0007333 ± 4.333e-05 s^-1, concentration(Apo-[acyl-carrier protein]) 0.0001 M, Km(Acetyl-CoA) 8.1e-05 ± 1.3e-06 M, kcat/Km(Acetyl-CoA) 8.333 M^-1 s^-1
  Acetyl-CoA + Apo-[acyl-carrier protein] => Adenosine 3',5'-bisphosphate + Acetyl-[acyl-carrier protein]; activated by Mg2+; kcat/Km(Acetyl-CoA) 780 M^-1 s^-1, kcat 0.03667 ± 0.01217 s^-1, Km(Acetyl-CoA) 4.7e-05 ± 2.3e-05 M, concentration(Apo-[acyl-carrier protein]) 0.0001 M
  Acetyl-CoA + Apo-[acyl-carrier protein] => Acetyl-[acyl-carrier protein] + Adenosine 3',5'-bisphosphate; activated by Mg2+; Km(Acetyl-CoA) 9.3e-05 ± 1e-06 M, kcat/Km(Acetyl-CoA) 3.333 M^-1 s^-1, concentration(Apo-[acyl-carrier protein]) 0.0001 M, kcat 0.0004 ± 6.667e-05 s^-1